Target: NBPF1
Organism: Homo sapiens
Identifier: Q3BBV0
Protein name: NBPF family member NBPF1

Regulation collected from pathway and interaction resources:
ESR1 (Estrogen receptor) induces transcription of NBPF1 [DoRothEA-A, ENCODE-proximal, HTRI, HTRIdb, IntAct, PAZAR, DoRothEA confidence A; PMID 19376833, 26153859]
ESR2 (Estrogen receptor beta) induces transcription of NBPF1 [HTRI, HTRIdb, PAZAR, DoRothEA confidence D; PMID 19376833, 21235772]
FOXP3 (Forkhead box protein P3) regulates transcription of NBPF1 [HTRIdb; PMID 20554955]

Intercellular roles and location: intracellular